L-alanine Biosynthesis

ModelSEED biochemistry holds 6 reactions in this class.

Broader classes: Proteinogenic Amino Acid Biosynthesis; Amino Acid Biosynthesis

Pathways whose reactions all fall in this class (4):
- L-alanine biosynthesis I (3 reactions)
- L-alanine biosynthesis II (1 reactions)
- L-alanine biosynthesis III (2 reactions)
- L-alanine degradation III (1 reactions)